MNXR114507: [prokaryotic ubiquitin-like protein]-L-glutamine amidohydrolase

Reaction: Prokaryotic ubiquitin-like protein (MNXM163888) + NH4(+) (MNXM729302) = N(2)-L-glutamino group (MNXM729166) + H2O (WATER)
Not balanced or not checked.
Compounds:
- Prokaryotic ubiquitin-like protein (MNXM163888; keggC:C21177), C5H8NO4*, charge 0, SMILES [*]N[C@@H](CCC(=O)O)C(=O)O
- NH4(+) (MNXM729302; chebi:28938), H4N, charge 1, SMILES [H][N+]([H])([H])[H]
- N(2)-L-glutamino group (MNXM729166; chebi:32668), C5H9N2O3*, charge 0, SMILES [*]N[C@@H](CCC(N)=O)C(=O)O
- H2O (WATER; mnx:WATER), H2O, charge 0, SMILES [H]O[H]
EC numbers: 3.5.1.119 (Pup amidohydrolase)

The same reaction in each source database:
- KEGG R11209 ([prokaryotic ubiquitin-like protein]-L-glutamine amidohydrolase): [Prokaryotic ubiquitin-like protein]-L-glutamine + H2O <=> Prokaryotic ubiquitin-like protein + Ammonia
